A pathway curated in 2 organisms.

Members:
- Vibriobactin-specific isochorismatase (EC 3.3.2.1), 2 proteins: isochorismate + H2O = (2S,3S)-2,3-dihydroxy-2,3-dihydrobenzoate + pyruvate
- Vibriobactin-specific 2,3-dihydro-2,3-dihydroxybenzoate dehydrogenase (EC 1.3.1.28), 1 protein: (2S,3S)-2,3-dihydroxy-2,3-dihydrobenzoate + NAD(+) = 2,3-dihydroxybenzoate + NADH + H(+)
- Vibriobactin-specific isochorismate synthase (EC 5.4.4.2), 1 protein: chorismate = isochorismate
- Vibriobactin-specific 2,3-dihydroxybenzoate-AMP ligase (EC 6.2.1.71), 1 protein: 2,3-dihydroxybenzoate + holo-[ACP] + ATP = 2,3-dihydroxybenzoyl-[ACP] + AMP + diphosphate

Pathway: vibriobactin biosynthesis (siderophore biosynthesis).
